Pathway figure: Regulatory signaling pathways activating Schwann cells (SCs) response in peripheral nerve regeneration (PNR)
Paper: Emerging role of extracellular vesicles and exogenous stimuli in molecular mechanisms of peripheral nerve regeneration. Yara Izhiman, et al. Front Cell Neurosci. 2024;18(NA). PMC10989355, F2
Possible Homo sapiens genes, matched automatically to the figure's text: CNTF, BDNF, SRC, PIEZO1, SOX10

Caption: Overview of regulatory signaling pathways activating Schwann cells (SCs) response in peripheral nerve regeneration (PNR). (Ai) The FAK-Src pathway regulates SC proliferation and reprogramming through the binding of ALLO to the GABA-A receptor. (ii) The JAK/STAT signaling pathway enhances axonal outgrowth in PNR by upregulating growth factor secretion. Activated by growth factors CNTF and BDNF, this pathway enhances SC redifferentiation through the transcription of differentiation-driving genes. (B) The mechanotransducive signaling pathway regulates SC proliferation, reprogramming, and myelin expression. (i) SC proliferation is regulated by the inhibition of the protein Gnas. (ii) Mechanical stimuli activate G-protein coupling receptors and Piezo1 in SCs, regulating YAP/TAZ and promoting SC reprogramming by regulating the transcription of myelin genes. (iii) For SC redifferentiation, YAP/TAZ, along with effectors TEAD and SOX10, promote the transcription of myelin genes, driving the switch to the pro-myelinating phenotype. ALLO, Allopregnanolone; NT3, neurotrophin-3; BDNF, brain-derived neurotrophic factor; JAK, Janus Kinase; Src, proto-oncogene tyrosine-protein kinase; YAP, Yes-associated protein; TAZ, transcriptional co-activator with a PDZ-binding motif; TEAD, TEA domain family member; Gnas, guanine nucleotide-binding protein; Gαs, Gs alpha guanine nucleotide-binding signal transduction protein; SOX10, SRY-box transcription factor 10
